Relations of Homo sapiens ASXL1 in Comparative Toxicogenomics Database, through Pathway Commons
This database curates links between chemicals and genes. Its gene-to-gene pairs are inferred by rule, often only because both genes are linked to the same chemical, so the cited papers may not show a direct effect.

ASXL1 has its expression controlled by NOG [PMID 27188386].
ASXL1 is affected by (-)-demecolcine [PMID 23649840]; 14-Deoxy-11,12-didehydroandrographolide [PMID 22101062]; 2-methylcholine [PMID 21179406]; CGP 52608 [PMID 28238834]; FR900359 [PMID 37730182]; N(alpha)-methyl-L-tryptophan [PMID 31054353]; Selenium [PMID 19244175]; Vincristine [PMID 23649840]; Vitamin E [PMID 19244175]; aflatoxin B1 [PMID 27153756]; arsenite(3-) [PMID 23974009]; benzene [PMID 19162166]; benzo[a]pyrene [PMID 27901495]; benzo[a]pyrene diol epoxide I [PMID 19150397, 20018196, 20382639]; cadmium atom [PMID 35301059]; caffeine [PMID 35688186]; copper(II) sulfate [PMID 19549813]; coumarin [PMID 35688186]; dorsomorphin [PMID 27188386]; doxorubicin [PMID 29803840]; formaldehyde [PMID 23649840]; gallic acid [PMID 34408198]; methyl methanesulfonate [PMID 23649840]; methylmercury chloride [PMID 23179753, 26272509, 27188386, 28001369]; ochratoxin A [PMID 29098329].
ASXL1 is affected by paracetamol [PMID 21420995, 22230336]; perfluorohexanesulfonic acid [PMID 25812627]; perfluorooctane-1-sulfonic acid [PMID 25812627]; perfluorooctanoic acid [PMID 25812627]; rigosertib [PMID 22351695]; sodium arsenite [PMID 28595984]; sodium dodecyl sulfate [PMID 31734321]; tert-butyl hydroperoxide [PMID 15336504]; trichostatin A [PMID 24935251]; valproic acid [PMID 22083351, 23179753, 25192806, 25979313, 28001369].
ASXL1 is in a complex with RORA.